Organism: Escherichia coli (strain ATCC 8739 / DSM 1576 / NBRC 3972 / NCIMB 8545 / WDCM 00012 / Crooks)

Sub-pathway: CoA from (R)-pantothenate
Step 4 of 5: Phosphopantetheine adenylyltransferase, gene coaD (EcolC_0077), UniProt B1IZF9, EC 2.7.7.3
  (R)-4'-phosphopantetheine + ATP + H(+) = 3'-dephospho-CoA + diphosphate [RHEA:19801]
  Cofactors: Mg(2+)
  Location: Cytoplasm
  Evidence for the pathway: by sequence model

Pathway: coenzyme A biosynthesis (cofactor biosynthesis) in Escherichia coli (strain ATCC 8739 / DSM 1576 / NBRC 3972 / NCIMB 8545 / WDCM 00012 / Crooks).
